Type: peptide

Targets:
- CRF1 receptor [CRHR1] (agonist, full agonist; pKd 10.0; human; PMID 9918582)
- CRF2 receptor [CRHR2] (agonist, full agonist; pKd 10.0; human; PMID 9918582)

Ligand: [125I]urocortin 1 (mouse, rat)